ATP1B3 (Homo sapiens): relations recorded in PathBank
These relations were computed from reaction records, so a cited paper may support only one of the underlying steps.

ATP1B3 catalyses a step that follows the step catalysed by SLC5A5 [PMID 1372904, 2430951, 2477373, 2490366, 2559024, 2838329 and 25 more].
ATP1B3 catalyses a step that precedes the step catalysed by SLC6A2 [PMID 2008212, 2430951, 2477373, 2559024, 2838329, 8798450 and 14 more]; SLC6A3 [PMID 2430951, 2477373, 2559024, 2838329, 8798450, 8833915 and 14 more]; SLC6A4 [PMID 2430951, 2477373, 2559024, 2838329, 7681602, 8798450 and 14 more].